Caption: The Warburg effect in cancer cells (132). In the Notch signaling pathway, Delta/Jagged ligands bind to Notch receptors, which undergo sequential cleavage by ADAM and γ-secretase to release the Notch intracellular domain (NICD). NICD translocates into the nucleus and binds to the CSL transcription factor, activating target genes such as Hes to regulate cell fate decisions. Under hypoxic conditions, HIF-1α forms a heterodimeric complex with HIF-1β. This complex then recruits transcriptional co-activators to upregulate glycolytic genes—such as GLUT1 and PDK1—which promotes glucose uptake and glycolysis. These coordinated mechanisms demonstrate how Notch and HIF-1 pathways synergistically drive metabolic reprogramming to meet cellular energy demands
Paper: Notch signaling in cancer: metabolic reprogramming and therapeutic implications. Shuang-Shuang Wang, et al. Front Immunol. 2025;16(NA). PMC12491222, F1
Pathway figure: Warburg effect in cancer cells (132)
